demethylchlordimeform
Bombyx mori, Comparative Toxicogenomics Database, MeSH C011741

Interactions in context:
- demethylchlordimeform binds to and results in increased activity of OAMB protein (PMID 17201769, 22232270)
- demethylchlordimeform binds to and affects the activity of OCTBETA2R protein (PMID 20417278)
